DIB1 (SGD:S000006286)
Organism: Saccharomyces cerevisiae S288C
Type: Gene Ontology causal activity model

Annotated activities:
- DIB1 has no recorded molecular function [GO_REF:0000015]
- DIB1 acts in mRNA cis splicing, via spliceosome [PMID 42556727]
- DIB1 acts in mRNA splicing, via spliceosome [PMID 10610776, PMID 11720284]
Other statements:
- DIB1 (part of U4/U6 x U5 tri-snRNP complex) [PMID 10377396]
- DIB1 (part of U4/U6 x U5 tri-snRNP complex) [PMID 10449419]
- DIB1 (part of U5 snRNP) [PMID 11720284]